Organism: Mus musculus
Source: PhosphoSitePlus regulatory sites

Modified sites with a known effect (1):
- S476 phosphorylation: KEVPRRKsLVGTPYW | domain Pkinase | function: phosphorylation; enzymatic activity, induced | process: cell differentiation, inhibited; cell growth, induced; transcription, inhibited; signaling pathway regulation | PMID 34431242; 37591884

Protein: Pak4 (p21 (RAC1) activated kinase 4)
Protein type: EC 2.7.11.1; KINASE; Kinase, protein; Protein kinase, STE; Protein kinase, Ser/Thr (non-receptor)
UniProt: Q8BTW9
